Pathway figure: CD4+T Cell activation, recruitment and functions in the pathogenesis of neurodegenerative diseases
Paper: CD4+T cell metabolic reprogramming as therapeutic targets in neurodegenerative diseases. Prince Amoah Barnie, et al. Mol Brain. 2026;19(NA). PMC13040950, F1

Caption: CD4+T Cell activation, recruitment and functions in the pathogenesis of neurodegenerative diseases. Activation of microglia by neuron increases ROS, RNS and proinflammatory cytokines, which activates astrocytes to influence the recruitment of T cells into the CNS. The presence of T cells could to a large extent determine the fate of activated microglia in a diseased brain. The Bidirectional crosstalk between T cells and neuron influences T cells differentiation into effector T cells. Treg stimulates a shift towards the anti-inflammatory microglia which is predominantly anti-inflammatory in nature. TH-17 and TH-1 stimulates a shift towards the pro-inflammatory microglia which is pro-inflammatory in nature. These CD4+T cells release inflammatory molecules, contributing to neuronal damage. Theses CD4+T cells can directly kill neurons through pathways like the Fas/FasL pathway. α-synuclein aggregates into toxic clumps (lewy bodies) and contributes to neuronal death
